Candidate Homo sapiens genes, from OCR of the figure and alias matching: BDNF, GABRA2, GABRA6, HTR4, GABRB1, GABRE, GABBR2, SLC12A2, HTR2A, GABARAP, PLCL1, PLCL2, ATF4

Caption: Gamma-aminobutyric acid signaling pathway.
Paper: GABA, Selank, and Olanzapine Affect the Expression of Genes Involved in GABAergic Neurotransmission in IMR-32 Cells. Elena Filatova, et al. Front Pharmacol. 2017;8:89. PMC5328971, F3
Pathway figure: Gamma-aminobutyric acid signaling pathway
